Rifamycin W-hemiacetal <=> Demethyl-desacetyl-rifamycin S
KEGG reaction R06994

Equation
Rifamycin W-hemiacetal <=> Demethyl-desacetyl-rifamycin S

Compounds
Rifamycin W-hemiacetal (C14722, C35H43NO11)
Demethyl-desacetyl-rifamycin S (C14724, C34H41NO11)

Substrate-product pairs
Rifamycin W-hemiacetal / Demethyl-desacetyl-rifamycin S (RC01755)

Pathways
Biosynthesis of ansamycins (map01051)
Biosynthesis of secondary metabolites (map01110)
